Pathway figure: Upstream Regulators of the Hippo Pathway in Drosophila and Mammals
Paper: The Hippo Signaling Pathway in Development and Disease. Yonggang Zheng, et al. Dev Cell. ;50(3):264-282. PMC6748048, F3
Text mining of the figure suggests these Homo sapiens genes: MYD88, APP, SCRIB, MSN, NF2, CRB3, PALS1, PATJ, AMOT, RHO, MST1, LATS2, INSM1, SRC, ILK, VGLL4

Caption: The signaling diagram illustrates the core kinase cascade (shown within the dashed-line box) and the upstream regulators of the Hippo pathway in both Drosophila and mammals. The upstream regulators link diverse signals such as cell polarity (the Crb/CRB3 complex, the aPKC-PAR complex, and the SCRIB group proteins Scrib, Lgl, and Dlg), cell junctions (adherens junctions in Drosophila and mammals, tight junctions, and focal adhesions in mammals), cytoskeleton (F-actin and spectrin), mechanical forces, GPCR ligands, and some stress signals to the core kinase cascade. The core components of the Hippo kinase cascade are highlighted in red, while the upstream regulators that promote or antagonize Hippo signaling are indicated by purple or green, respectively. Arrowed or blunted ends indicate activation or inhibition, respectively.
